mdtNOP
Escherichia coli K-12 MG1655, RegulonDB 14.5

Location: 4299564-4304109, reverse strand
Promoter sequences: the transcription start is the capital letter

Genes in order:
1. mdtN (b4082): putative multidrug efflux pump membrane fusion protein
2. mdtO (b4081): putative multidrug efflux pump subunit MdtO
3. mdtP (b4080): putative multidrug efflux pump outer membrane channel

Transcription units:
- mdtN, mdtO, mdtP. Weak evidence.
